IME2 (SGD:S000003642)
Organism: Saccharomyces cerevisiae S288C
Type: Gene Ontology causal activity model

Annotated activities:
- IME2 acts in regulation of meiotic nuclear division [mutant phenotype: PMID 9003314]
- IME2 has protein kinase activity [direct assay: PMID 7764269]
Other statements:
- IME2 (located in nucleus) [direct assay: PMID 7764269]